Relations of Homo sapiens NME5 in Recon X, through Pathway Commons
Pathway Commons derived these pairs by rule from the database's reactions. Any PMIDs belong to those reactions, and may not test the pair.

NME5 catalyses a step that follows the step catalysed by ACSL1 [PMID 1735445, 1988962, 2355017, 6361812, 7892212, 9784915 and 1 more]; ACSL3 [PMID 1735445, 1988962, 2355017, 6361812, 7892212, 9784915 and 1 more]; ACSL4 [PMID 1735445, 1988962, 2355017, 6361812, 7892212, 9784915 and 1 more]; ACSL5 [PMID 1735445, 1988962, 2355017, 6361812, 7892212, 9784915 and 1 more]; ADH1A [PMID 1968061, 3511062, 4436331, 8460164]; ADH1B [PMID 1968061, 3511062, 4436331, 8460164]; ADH1C [PMID 1968061, 3511062, 4436331, 8460164]; ADH4 [PMID 1968061, 3511062, 4436331, 8460164]; ADH5 [PMID 1968061, 3511062, 4436331, 8460164]; ADH6 [PMID 1968061, 3511062, 4436331, 8460164]; ADH7 [PMID 1968061, 3511062, 4436331, 8460164]; AK1; AK5 [PMID 9434148, 10215863]; AK7; APRT [PMID 6014, 20958, 1296212, 3003500, 4383524, 4391087 and 12 more]; ASNS [PMID 1968061, 2564390, 2886907, 3511062]; ATP6V0A1 [PMID 9572882, 9916796, 10224039, 10888887, 12628346, 18157129 and 2 more]; ATP6V0A2 [PMID 10224039, 12628346]; ATP6V0A4 [PMID 10224039, 12628346]; ATP6V0B [PMID 9572882, 9916796, 10224039, 10888887, 12628346, 18157129 and 2 more]; ATP6V0C [PMID 9572882, 9916796, 10224039, 10888887, 12628346, 18157129 and 2 more]; ATP6V0D1 [PMID 9572882, 9916796, 10224039, 10888887, 12628346, 18157129 and 2 more]; ATP6V0D2 [PMID 10224039, 12628346]; ATP6V0E1 [PMID 9572882, 9916796, 10224039, 10888887, 12628346, 18157129 and 2 more]; ATP6V1A [PMID 9572882, 9916796, 10224039, 10888887, 12628346, 18157129 and 2 more].
NME5 catalyses a step that follows the step catalysed by ATP6V1B1 [PMID 10224039, 12628346]; ATP6V1B2 [PMID 9572882, 9916796, 10224039, 10888887, 12628346, 18157129 and 2 more]; ATP6V1C1 [PMID 9572882, 9916796, 10224039, 10888887, 12628346, 18157129 and 2 more]; ATP6V1C2 [PMID 10224039, 12628346]; ATP6V1D [PMID 9572882, 9916796, 10224039, 10888887, 12628346, 18157129 and 2 more]; ATP6V1E1 [PMID 9572882, 9916796, 10224039, 10888887, 12628346, 18157129 and 2 more]; ATP6V1E2 [PMID 10224039, 12628346]; ATP6V1F [PMID 9572882, 9916796, 10224039, 10888887, 12628346, 18157129 and 2 more]; ATP6V1G1 [PMID 9572882, 9916796, 10224039, 10888887, 12628346, 18157129 and 2 more]; ATP6V1G2 [PMID 10224039, 12628346]; ATP6V1G3 [PMID 10224039, 12628346]; ATP6V1H [PMID 9572882, 9916796, 10224039, 10888887, 12628346, 18157129 and 2 more]; BCAT1 [PMID 1968061, 3511062, 6933702, 9165094]; CAD [PMID 1968061, 3511062]; CFAP410 [PMID 1735445, 1988962, 2355017, 6361812, 7892212]; CRAT [PMID 1735445, 1988962, 2355017, 3759988, 6361812, 7892212 and 1 more]; CTPS2 [PMID 1968061, 3511062]; CYB5D1 [PMID 1296212, 3003500, 4762917, 4797019, 4822504, 5059882 and 4 more]; DTYMK [PMID 8024690, 8967971, 10585400]; ELOVL1 [PMID 1735445, 1988962, 2355017, 6361812, 7892212, 10970790]; ENO2 [PMID 5939, 6626557, 8967971, 10585400]; ENO3 [PMID 5939, 6626557, 8967971, 10585400]; ENTPD1 [PMID 31912, 237878, 1968061, 3511062, 4380255, 8981046 and 3 more]; ENTPD2 [PMID 31912, 237878, 1968061, 3511062, 4380255, 8981046 and 3 more]; ENTPD3 [PMID 31912, 237878, 1968061, 3511062, 4380255, 8981046 and 3 more].
NME5 catalyses a step that follows the step catalysed by ENTPD8 [PMID 31912, 237878, 1968061, 3511062, 4380255, 8981046 and 3 more]; ESD [PMID 1968061, 3511062, 4436331, 8460164]; FTCD [PMID 1968061, 3511062, 12815595]; GFPT1 [PMID 1460020, 1968061, 3511062, 10198162, 11842094]; GFPT2 [PMID 1460020, 1968061, 3511062, 10198162, 11842094]; GLUL [PMID 1296212, 3003500, 4762917, 4797019, 4822504, 5059882 and 1 more]; GMPS [PMID 1968061, 3511062]; GOT1 [PMID 1968061, 2225456, 3346220, 3511062, 6930651, 7113743 and 2 more]; GPT [PMID 1296212, 1968061, 3003500, 3511062, 4762917, 4797019 and 6 more]; GPT2 [PMID 1296212, 1968061, 3003500, 3511062, 4762917, 4797019 and 6 more]; GPX2 [PMID 1968061, 3511062, 15802613, 17015272, 17015273]; GPX4 [PMID 1968061, 3511062, 15802613, 17015272, 17015273]; GSR [PMID 1968061, 3511062, 10708558]; GSS [PMID 1968061, 3511062]; GUK1 [PMID 8663313]; HACD1 [PMID 1296212, 1968061, 3003500, 3511062, 4762917, 4797019 and 8 more]; HACD2 [PMID 1296212, 1968061, 3003500, 3511062, 4762917, 4797019 and 8 more]; HAGH [PMID 1968061, 3511062, 8550579, 15117945]; HIBCH [PMID 1968061, 3511062]; HMGCR [PMID 1735445, 1988962, 2355017, 2991281, 6361812, 7892212]; HPRT1 [PMID 6014, 20958, 1296212, 3003500, 4383524, 4391087 and 12 more]; IDH1 [PMID 1735445, 1988962, 2355017, 6361812, 7892212]; IDH2 [PMID 1735445, 1988962, 2355017, 6361812, 7892212]; KYAT1 [PMID 1968061, 3511062, 8908429, 10559215, 10756023, 13357462 and 1 more]; LDHA [PMID 1296212, 2440048, 3003500, 4762917, 4797019, 4822504 and 6 more].
NME5 catalyses a step that follows the step catalysed by LDHAL6A [PMID 1296212, 2440048, 3003500, 4762917, 4797019, 4822504 and 6 more]; LDHAL6B [PMID 1296212, 2440048, 3003500, 4762917, 4797019, 4822504 and 6 more]; LDHB [PMID 1296212, 2440048, 3003500, 4762917, 4797019, 4822504 and 6 more]; LDHD [PMID 1296212, 3003500, 4762917, 4797019, 4822504, 5059882 and 5 more]; LGSN [PMID 1296212, 3003500, 4762917, 4797019, 4822504, 5059882 and 1 more]; MARK1 [PMID 1735445, 1988962, 2355017, 6361812, 7892212]; ME1 [PMID 1296212, 1993674, 3003500, 4762917, 4797019, 4822504 and 4 more]; MECR [PMID 1968061, 3511062, 9639574, 15845418, 16600197]; MPST [PMID 1296212, 3003500, 4762917, 4797019, 4822504, 4828222 and 4 more]; NADK; NADSYN1 [PMID 1968061, 3511062]; NME1 [PMID 8967971, 10585400]; NME2 [PMID 8967971, 10585400]; NME3 [PMID 8967971, 10585400]; NME6 [PMID 8967971, 10585400]; OPLAH [PMID 1968061, 3511062, 9751079]; PCK1 [PMID 8325643, 8967971, 10585400, 17211624, 17888579, 17888580]; PECR [PMID 1968061, 3511062, 9639574, 15845418, 16600197]; PFKL [PMID 1735445, 1988962, 2355017, 6361812, 7892212]; PFKM [PMID 1735445, 1988962, 2355017, 6361812, 7892212]; PFKP [PMID 1735445, 1988962, 2355017, 6361812, 7892212]; PPAT [PMID 1968061, 3511062, 8106516, 8380692, 9108165]; PPCDC [PMID 438652, 1735445, 1988962, 2355017, 6173037, 6361812 and 4 more]; SGPL1 [PMID 1459, 8132483, 14598172, 18406340]; SLC15A2 [PMID 1968061, 3511062, 12905028].
NME5 catalyses a step that follows the step catalysed by SLC16A3 [PMID 1296212, 3003500, 4762917, 4797019, 4822504, 5059882 and 13 more]; SLC16A7 [PMID 1296212, 3003500, 4762917, 4797019, 4822504, 5059882 and 14 more]; SLC1A1 [PMID 1968061, 3511062, 14530974]; SLC1A2 [PMID 1968061, 3511062, 14530974]; SLC1A4 [PMID 1968061, 3511062, 11824937, 14502423]; SLC1A5 [PMID 1296212, 3003500, 4762917, 4797019, 4822504, 5059882 and 2 more]; SLC1A6 [PMID 1968061, 3511062, 14530974]; SLC1A7 [PMID 1968061, 3511062, 14530974]; SLC25A12 [PMID 1968061, 3511062, 14598172]; SLC25A13 [PMID 1968061, 3511062, 14598172]; SLC25A18 [PMID 1968061, 3511062, 14598172]; SLC25A19 [PMID 1296212, 3003500, 4762917, 4797019, 4822504, 5059882 and 9 more]; SLC25A20 [PMID 1968061, 3511062, 10823827]; SLC25A22 [PMID 1968061, 3511062, 14598172]; SLC27A2 [PMID 1735445, 1988962, 2355017, 6361812, 7892212, 9784915 and 1 more]; SLC27A5 [PMID 1735445, 1988962, 2355017, 6361812, 6639941, 7892212]; SLC38A1 [PMID 1296212, 3003500, 4762917, 4797019, 4822504, 5059882 and 7 more]; SLC38A2 [PMID 1296212, 3003500, 4762917, 4797019, 4822504, 5059882 and 7 more]; SLC38A3 [PMID 1296212, 3003500, 4762917, 4797019, 4822504, 5059882 and 3 more]; SLC38A4 [PMID 1296212, 3003500, 4762917, 4797019, 4822504, 5059882 and 7 more]; SLC38A5 [PMID 1296212, 3003500, 4762917, 4797019, 4822504, 5059882 and 3 more]; SLC3A2 [PMID 1296212, 3003500, 4762917, 4797019, 4822504, 5059882 and 6 more]; SLC6A14 [PMID 1296212, 3003500, 4762917, 4797019, 4822504, 5059882 and 8 more]; SLC7A10 [PMID 1296212, 3003500, 4762917, 4797019, 4822504, 5059882 and 4 more]; SLC7A5 [PMID 1296212, 3003500, 4762917, 4797019, 4822504, 5059882 and 3 more].
NME5 catalyses a step that follows the step catalysed by SLC7A6 [PMID 1296212, 3003500, 4762917, 4797019, 4822504, 5059882 and 8 more]; SLC7A7 [PMID 1296212, 3003500, 4762917, 4797019, 4822504, 5059882 and 3 more]; SLC7A9 [PMID 1296212, 1968061, 3003500, 3511062, 4762917, 4797019 and 9 more]; SOAT1 [PMID 1735445, 1988962, 2355017, 6361812, 7892212, 8407899 and 1 more]; TCIRG1 [PMID 10224039, 12628346]; TMEM54 [PMID 1296212, 3003500, 4762917, 4797019, 4822504, 5059882 and 3 more]; UCK1 [PMID 1527001, 7864626, 8509416, 10449533, 11108725, 17180682]; UCK2 [PMID 1527001, 7864626, 8509416, 10449533, 11108725, 17180682]; UEVLD [PMID 1296212, 2440048, 3003500, 4762917, 4797019, 4822504 and 6 more].
NME5 catalyses a step that precedes the step catalysed by ACAA1 [PMID 1735445, 1988962, 2355017, 6361812, 7892212, 8584017]; ACAA2 [PMID 1735445, 1988962, 2355017, 6361812, 7892212, 8584017]; ACAT1 [PMID 1735445, 1988962, 2355017, 6361812, 7892212, 8584017]; ACAT2 [PMID 1735445, 1988962, 2355017, 6361812, 7892212, 8584017]; ACSL1 [PMID 1735445, 1988962, 2355017, 6361812, 7892212, 9784915 and 1 more]; ACSL3 [PMID 1735445, 1988962, 2355017, 6361812, 7892212, 9784915 and 1 more]; ACSL4 [PMID 1735445, 1988962, 2355017, 6361812, 7892212, 9784915 and 1 more]; ACSL5 [PMID 1735445, 1988962, 2355017, 6361812, 7892212, 9784915 and 2 more]; ADCY1 [PMID 1427768, 7860067, 7959689, 8076676, 10481931, 11299302 and 7 more]; ADCY10 [PMID 1427768, 7860067, 7959689, 8076676, 10481931, 11299302 and 7 more]; ADCY3 [PMID 1427768, 7860067, 7959689, 8076676, 10481931, 11299302 and 7 more]; ADCY4 [PMID 1427768, 7860067, 7959689, 8076676, 10481931, 11299302 and 7 more]; ADCY5 [PMID 1427768, 7860067, 7959689, 8076676, 10481931, 11299302 and 7 more]; ADCY6 [PMID 1427768, 7860067, 7959689, 8076676, 10481931, 11299302 and 7 more]; ADCY7 [PMID 1427768, 7860067, 7959689, 8076676, 10481931, 11299302 and 7 more]; ADCY9 [PMID 1427768, 7860067, 7959689, 8076676, 10481931, 11299302 and 7 more]; ADH1A [PMID 1968061, 3511062, 4436331, 8460164]; ADH1B [PMID 1968061, 3511062, 4436331, 8460164]; ADH1C [PMID 1968061, 3511062, 4436331, 8460164]; ADH4 [PMID 1968061, 3511062, 4436331, 8460164]; ADH5 [PMID 1968061, 3511062, 4436331, 8460164]; ADH6 [PMID 1968061, 3511062, 4436331, 8460164]; ADH7 [PMID 1968061, 3511062, 4436331, 8460164]; ANPEP [PMID 1968061, 3511062, 12675513]; APRT [PMID 6014, 20958, 4383524, 4391087, 7107625, 7107626 and 5 more].
NME5 catalyses a step that precedes the step catalysed by ATP6V0A1 [PMID 9572882, 9916796, 10224039, 10888887, 12628346, 18157129 and 2 more]; ATP6V0A2 [PMID 10224039, 12628346]; ATP6V0A4 [PMID 10224039, 12628346]; ATP6V0B [PMID 9572882, 9916796, 10224039, 10888887, 12628346, 18157129 and 2 more]; ATP6V0C [PMID 9572882, 9916796, 10224039, 10888887, 12628346, 18157129 and 2 more]; ATP6V0D1 [PMID 9572882, 9916796, 10224039, 10888887, 12628346, 18157129 and 2 more]; ATP6V0D2 [PMID 10224039, 12628346]; ATP6V0E1 [PMID 9572882, 9916796, 10224039, 10888887, 12628346, 18157129 and 2 more]; ATP6V1A [PMID 9572882, 9916796, 10224039, 10888887, 12628346, 18157129 and 2 more]; ATP6V1B1 [PMID 10224039, 12628346]; ATP6V1B2 [PMID 9572882, 9916796, 10224039, 10888887, 12628346, 18157129 and 2 more]; ATP6V1C1 [PMID 9572882, 9916796, 10224039, 10888887, 12628346, 18157129 and 2 more]; ATP6V1C2 [PMID 10224039, 12628346]; ATP6V1D [PMID 9572882, 9916796, 10224039, 10888887, 12628346, 18157129 and 2 more]; ATP6V1E1 [PMID 9572882, 9916796, 10224039, 10888887, 12628346, 18157129 and 2 more]; ATP6V1E2 [PMID 10224039, 12628346]; ATP6V1F [PMID 9572882, 9916796, 10224039, 10888887, 12628346, 18157129 and 2 more]; ATP6V1G1 [PMID 9572882, 9916796, 10224039, 10888887, 12628346, 18157129 and 2 more]; ATP6V1G2 [PMID 10224039, 12628346]; ATP6V1G3 [PMID 10224039, 12628346]; ATP6V1H [PMID 9572882, 9916796, 10224039, 10888887, 12628346, 18157129 and 2 more]; BCAT1 [PMID 1968061, 3511062, 6933702, 9165094]; CAD [PMID 6469715, 8967971, 10347152, 10585400]; CFAP410 [PMID 1735445, 1988962, 2355017, 6361812, 7892212]; CNDP1 [PMID 1296212, 3003500, 4762917, 4797019, 4822504, 4919261 and 5 more].
NME5 catalyses a step that precedes the step catalysed by CNDP2 [PMID 1296212, 3003500, 4762917, 4797019, 4822504, 4919261 and 5 more]; CRAT [PMID 1735445, 1988962, 2355017, 3759988, 6361812, 7892212 and 1 more]; DTYMK [PMID 8967971, 10585400]; ELOVL1 [PMID 1735445, 1988962, 2355017, 6361812, 7892212, 10970790]; ENO2 [PMID 5939, 6626557, 8967971, 10585400]; ENO3 [PMID 5939, 6626557, 8967971, 10585400]; ENTPD1 [PMID 31912, 237878, 1968061, 3511062, 4380255, 8529670 and 5 more]; ENTPD2 [PMID 31912, 237878, 1968061, 3511062, 4380255, 8981046 and 4 more]; ENTPD3 [PMID 31912, 237878, 1968061, 3511062, 4380255, 8981046 and 3 more]; ENTPD8 [PMID 31912, 237878, 1968061, 3511062, 4380255, 8981046 and 3 more]; ESD [PMID 1968061, 3511062, 4436331, 8460164]; FDFT1 [PMID 1318747, 1527001, 7864626, 8509416, 11108725, 17180682]; FPGS [PMID 1968061, 3511062, 10777604]; GAD1 [PMID 1924293, 1968061, 3511062, 8088791]; GAD2 [PMID 1924293, 1968061, 3511062, 8088791]; GCLC [PMID 1968061, 3511062]; GCLM [PMID 1968061, 3511062]; GGT1 [PMID 1296212, 1968061, 3003500, 3511062, 4762917, 4797019 and 4 more]; GLO1 [PMID 1968061, 3511062, 7684374, 8449929]; GLUL [PMID 1968061, 3511062]; GOT1 [PMID 1968061, 2225456, 3346220, 3511062, 6930651, 7113743 and 1 more]; GPT [PMID 1296212, 1968061, 3003500, 3511062, 4762917, 4797019 and 6 more]; GPT2 [PMID 1296212, 1968061, 3003500, 3511062, 4762917, 4797019 and 6 more]; GPX2 [PMID 1968061, 3511062, 15802613, 17015272, 17015273]; GPX4 [PMID 1968061, 3511062, 15802613, 17015272, 17015273].
NME5 catalyses a step that precedes the step catalysed by HADHB [PMID 1735445, 1988962, 2355017, 6361812, 7892212, 8584017]; HIBCH [PMID 1968061, 3511062]; HPRT1 [PMID 6014, 20958, 4383524, 4391087, 7107625, 7107626 and 5 more]; IDH1 [PMID 319948, 894284, 1296212, 1735445, 1988962, 2355017 and 11 more]; IDH2 [PMID 319948, 894284, 1296212, 1735445, 1988962, 2355017 and 11 more]; KYAT1 [PMID 1968061, 3511062, 8908429, 10559215, 10756023]; LAP3 [PMID 1968061, 3511062, 12675513]; LDHA [PMID 2440048, 8967971, 10585400, 11377399, 15240094]; LDHAL6A [PMID 2440048, 8967971, 10585400, 11377399, 15240094]; LDHAL6B [PMID 2440048, 8967971, 10585400, 11377399, 15240094]; LDHB [PMID 2440048, 8967971, 10585400, 11377399, 15240094]; LDHD [PMID 8967971, 10585400, 11955284, 12127981]; LGSN [PMID 1968061, 3511062]; MARK1 [PMID 1735445, 1988962, 2355017, 6361812, 7892212]; MECR [PMID 1968061, 3511062, 9639574, 15845418, 16600197]; MYO5B [PMID 1735445, 1988962, 2355017, 6361812, 7892212, 8584017]; NADK; NANS [PMID 8967971, 10585400, 10749855]; NME1 [PMID 8967971, 10585400]; NME2 [PMID 8967971, 10585400]; NME3 [PMID 8967971, 10585400]; NME6 [PMID 8967971, 10585400]; PECR [PMID 1968061, 3511062, 9639574, 15845418, 16600197]; PFKL [PMID 1735445, 1988962, 2355017, 6361812, 7892212]; PFKM [PMID 1735445, 1988962, 2355017, 6361812, 7892212].
NME5 catalyses a step that precedes the step catalysed by PFKP [PMID 1735445, 1988962, 2355017, 6361812, 7892212]; PLPBP [PMID 1296212, 3003500, 4762917, 4797019, 4822504, 5059882 and 1 more]; PPCDC [PMID 438652, 1735445, 1988962, 2355017, 6173037, 6361812 and 4 more]; PSAT1 [PMID 1968061, 3511062, 12633500]; SGPL1 [PMID 1459, 8132483, 14598172, 18406340]; SLC16A3 [PMID 7835905, 8476015, 8967971, 9425115, 9508842, 9649795 and 6 more]; SLC16A7 [PMID 7835905, 8476015, 8967971, 9425115, 9508842, 9649795 and 7 more]; SLC17A6 [PMID 1968061, 3511062, 11432869, 12811560, 15383652]; SLC17A7 [PMID 1968061, 3511062, 11432869, 12811560, 15383652]; SLC17A8 [PMID 1968061, 3511062, 11432869, 12811560, 15383652]; SLC1A4 [PMID 1296212, 3003500, 4762917, 4797019, 4822504, 5059882 and 2 more]; SLC1A5 [PMID 1296212, 3003500, 4762917, 4797019, 4822504, 5059882 and 2 more]; SLC25A12 [PMID 1968061, 3511062, 14598172]; SLC25A13 [PMID 1968061, 3511062, 14598172]; SLC25A18 [PMID 1968061, 3511062, 14598172]; SLC25A19 [PMID 8967971, 10585400, 11226231]; SLC25A22 [PMID 1968061, 3511062, 14598172]; SLC27A2 [PMID 1735445, 1988962, 2355017, 6361812, 7892212, 9784915 and 1 more]; SLC27A5 [PMID 1735445, 1988962, 2355017, 6361812, 6639941, 7892212]; SLC36A1 [PMID 1296212, 3003500, 4762917, 4797019, 4822504, 5059882 and 3 more]; SLC38A3 [PMID 1296212, 3003500, 4762917, 4797019, 4822504, 5059882 and 3 more]; SLC38A5 [PMID 1296212, 3003500, 4762917, 4797019, 4822504, 5059882 and 3 more]; SLC3A1 [PMID 1296212, 3003500, 4762917, 4797019, 4822504, 5059882 and 5 more]; SLC3A2 [PMID 1296212, 1968061, 3003500, 3511062, 4762917, 4797019 and 6 more]; SLC7A10 [PMID 1296212, 3003500, 4762917, 4797019, 4822504, 5059882 and 4 more].
NME5 catalyses a step that precedes the step catalysed by SLC7A11 [PMID 1968061, 3511062, 14770310]; SLC7A5 [PMID 1296212, 3003500, 4762917, 4797019, 4822504, 5059882 and 3 more]; SLC7A6 [PMID 1296212, 3003500, 4762917, 4797019, 4822504, 5059882 and 6 more]; SLC7A9 [PMID 1296212, 1968061, 3003500, 3511062, 4762917, 4797019 and 13 more]; TCIRG1 [PMID 10224039, 12628346]; TMEM54 [PMID 8967971, 10585400]; UCK1 [PMID 1527001, 7864626, 8509416, 10449533, 11108725, 17180682]; UCK2 [PMID 1527001, 7864626, 8509416, 10449533, 11108725, 17180682]; UEVLD [PMID 2440048, 8967971, 10585400, 11377399, 15240094].
NME5 controls consumption of (R)-carnitine [PMID 1735445, 1988962, 2355017, 6361812, 7892212]; 2-trans,6-trans-farnesyl diphosphate(3-) [PMID 1527001, 7864626, 8509416, 11108725, 17180682]; ADP; L-cysteinylglycine [PMID 1968061, 3511062]; L-glutamate(1-) [PMID 1968061, 3511062]; L-glutamine [PMID 1296212, 3003500, 4762917, 4797019, 4822504, 5059882 and 1 more]; arachidonoyl-CoA(4-) [PMID 1735445, 1988962, 2355017, 6361812, 7892212]; coenzyme A(4-) [PMID 1735445, 1988962, 2355017, 6361812, 7892212]; dTDP(3-) [PMID 8967971, 10585400]; dTTP(4-) [PMID 8967971, 10585400]; glutathionate(1-) [PMID 1968061, 3511062]; phosphoenolpyruvate [PMID 8967971, 10585400]; presqualene diphosphate(3-) [PMID 1527001, 7864626, 8509416, 11108725, 17180682]; pyruvate [PMID 1296212, 3003500, 4762917, 4797019, 4822504, 5059882 and 3 more].
NME5 controls production of (R)-carnitine [PMID 1735445, 1988962, 2355017, 6361812, 7892212]; 2-oxoglutaramate [PMID 1296212, 3003500, 4762917, 4797019, 4822504, 5059882 and 1 more]; 2-trans,6-trans-farnesyl diphosphate(3-) [PMID 1527001, 7864626, 8509416, 11108725, 17180682]; ATP(4-); L-alanine [PMID 1296212, 3003500, 4762917, 4797019, 4822504, 5059882 and 1 more]; L-cysteinylglycine [PMID 1968061, 3511062]; L-glutamate(1-) [PMID 1968061, 3511062]; arachidonoyl-CoA(4-) [PMID 1735445, 1988962, 2355017, 6361812, 7892212]; coenzyme A(4-) [PMID 1735445, 1988962, 2355017, 6361812, 7892212]; dTDP(3-) [PMID 8967971, 10585400]; dTTP(4-) [PMID 8967971, 10585400]; glutathionate(1-) [PMID 1968061, 3511062]; phosphoenolpyruvate [PMID 8967971, 10585400]; presqualene diphosphate(3-) [PMID 1527001, 7864626, 8509416, 11108725, 17180682]; pyruvate [PMID 8967971, 10585400].